trans, trans-farnesyl diphosphate biosynthesis

Organism: Saccharomyces cerevisiae S288C
Source: YeastPathways SGD 22.5

Reaction steps:
1. isopentenyl diphosphate <=> dimethylallyl diphosphate (EC 5.3.3.2; IPPISOM-RXN)
   enzyme: IPP isomerase, encoded by IDI1 (YPL117C); evidence: experimental, PMID 2681212. Note: IPP isomerase catalyzes the seventh reaction in the mevalonate pathway. The reaction is an interconversion of isopentenyl diphosphate (IPP) and dimethylallyl diphosphate (DMAPP) by a stereoselective antarafacial transposition of hydrogen. [PMID 1390779, 2681212, 9885152]
2. dimethylallyl diphosphate + isopentenyl diphosphate => diphosphate + geranyl diphosphate (EC 2.5.1.1; GPPSYN-RXN)
   enzyme: dimethylallyltransferase, encoded by ERG20 (YJL167W); evidence: experimental, PMID 2681213
3. geranyl diphosphate + isopentenyl diphosphate => diphosphate + (2E,6E)-farnesyl diphosphate (EC 2.5.1.10; FPPSYN-RXN)
   enzyme: ω,E,E-farnesyl diphosphate synthase, encoded by ERG20 (YJL167W); evidence: experimental, PMID 2681213

Genes (2): IDI1, ERG20

Identifier: PWY-5123
Synonyms: FPP biosynthesis; trans, trans-farnesyl diphosphate biosynthesis
Pathway class: All-Trans-Farnesyl-PP-Biosynthesis
Part of: superpathway of ergosterol biosynthesis I
Linked pathways: (2E,6E)-farnesyl diphosphate -> superpathway of ergosterol biosynthesis I -> a [protein]-L-cysteine + (2E,6E)-farnesyl diphosphate <=> a [protein] S-farnesyl-L-cysteine + diphosphate -> epoxysqualene biosynthesis; isopentenyl diphosphate -> mevalonate pathway I
